EC 3.6.1.9: nucleotide diphosphatase (BRENDA) (part 7 of 7)
Reaction: a nucleoside triphosphate + H2O = A nucleotide + diphosphate

Protein in Zea mays: A0A1D6NKR9, A0A1D6PF31, B6SGJ5 [Hluska 2017]
Localisation in Zea mays: extracellular (the enzyme is secreted) [Hluska 2017]
Variants in Zea mays: overexpression of the maize nucleotide pyrophosphatase/phosphodiesterase gene leads to decreased FAD and increased FMN and riboflavin contents in transgenic Arabidopsis thaliana ecotype Col-0 plants. But neither contents nor the ratio of zeatin isomers is altered suggesting that the enzyme is unlikely to catalyze the interconversion of zeatin isomers in vivo [Hluska 2017]
Subunits in Zea mays: x * 51200, about, sequence calculation, x * 60000, recombinant enzyme expressed from Pichia pastoris strain X-33, SDS-PAGE [Hluska 2017]
Temperature optimum in Zea mays: 37 °C (assay at) [Hluska 2017]
pI in Zea mays: 6.36 (sequence calculation) [Hluska 2017]
Cloning in Zea mays: gene ZmNPP1, DNA and amino acid sequence determination and analysis, the gene contains a single exon, phylogenetic analysis and tree, recombinant overexpresison in Arabidopsis thaliana plants, and recombinant expression in Solanum lycopersicum hairy roots via Agrobacterium rhizogenes strain 15834 transfection method, and recombinant expression in Pichia pastoris strain X-33 [Hluska 2017]; gene ZmNPP2, DNA and amino acid sequence determination and analysis, the gene contains more than one exon, phylogenetic analysis and tree [Hluska 2017]; gene ZmNPP3, DNA and amino acid sequence determination and analysis, the gene contains more than one exon, phylogenetic analysis and tree [Hluska 2017]
Names used in Zea mays: ectonucleotide pyrophosphatase/phosphodiesterase 1 (UniProt) [Hluska 2017]; ectonucleotide pyrophosphatase/phosphodiesterase family member 3 (UniProt) [Hluska 2017]; nucleotide pyrophosphatase/phosphodiesterase [Hluska 2017]; ZmNPP1 [Hluska 2017]; ZmNPP2 [Hluska 2017]; ZmNPP3 [Hluska 2017]

Protein in Saccharomyces cerevisiae: baker's yeast [Twu 1977]
Natural substrates and products in Saccharomyces cerevisiae: GDP-mannose + H2O -> GMP + D-mannose-1-phosphate [Twu 1977]; UDP-glucose + H2O -> UMP + D-glucose-1-phosphate [Twu 1977]
Substrates and products in Saccharomyces cerevisiae: p-nitrophenyl-dTMP + H2O -> p-nitrophenol + dTMP [Twu 1977]
Metals and ions in Saccharomyces cerevisiae: Zn2+ (tightly bound, contains 1 zinc atom per mol of enzyme) [Twu 1977]
Inhibitors (-) in Saccharomyces cerevisiae: 2-mercaptoethanol (19% inhibition at 4 mM) [Twu 1977]; dithiothreitol (92% inhibition at 4 mM, reversal to 92% of initial activity by addition of Zn2+) [Twu 1977]; EDTA (complete inactivation at 2 mM, no reversal by addition of metals) [Twu 1977]; L-ascorbic acid (8% inhibition at 16 mM) [Twu 1977]; L-cysteine (complete inhibition at 4 mM, reversal to 95% of initial activity by addition of Zn2+) [Twu 1977]; o-phenanthroline (complete inactivation at 2 mM, no reversal by addition of metal ions, m-phenanthroline no effect) [Twu 1977]
Purification in Saccharomyces cerevisiae: chromatography techniques [Twu 1977]

Protein in Xanthomonas citri: studied in [Lopez-Canut 2010, Hou 2012]
Natural substrates and products in Xanthomonas citri: hydrolysis of MpNPP- in solution, diester hydrolysis reactions with the SCC-DFTBPR based implicit solvent model, overview [Hou 2012]
Substrates and products in Xanthomonas citri: methyl 4-nitrophenyl phosphate diester + H2O -> ? [Lopez-Canut 2010]
Metals and ions in Xanthomonas citri: Zn2+ (the enzyme contains four Zn2+ ions (two per active site)) [Lopez-Canut 2010]; Mg2+ (required) [Hou 2012]; Zn2+ (effects of Zn2+ binding on enzyme structure, binding structure, overview) [Hou 2012]
Function in Xanthomonas citri: active site structure, and MgNPP- enzyme structure modeling using the crystal structure, QM/MM calculations and simulation, overview. Hydrolysis of MpNPP- in solution, diester hydrolysis reactions with the SCC-DFTBPR based implicit solvent model, overview [Hou 2012]
Subunits in Xanthomonas citri: homodimer [Lopez-Canut 2010]; MgNPP- enzyme structure modeling using the crystal structure, QM/MM calculations and simulation, overview [Hou 2012]
Names used in Xanthomonas citri: NPP [Lopez-Canut 2010, Hou 2012]; nucleotide pyrophosphatase/phosphodiesterase [Lopez-Canut 2010, Hou 2012]

Protein in Brassica oleracea: var. botrytis [Moorhead 2003]
Substrates and products in Brassica oleracea: ATP + H2O -> AMP + diphosphate [Moorhead 2003]; FAD + H2O -> FMN + AMP [Moorhead 2003]; NADH + H2O -> NMNH + AMP [Moorhead 2003]
Inhibitors (-) in Brassica oleracea: Cu2+ (1 mM, more than 95% inhibition) [Moorhead 2003]; F- (0.01 mM, 54% inhibition) [Moorhead 2003]; Ni2+ (1 mM, more than 95% inhibition) [Moorhead 2003]; Zn2+ (1 mM, more than 95% inhibition) [Moorhead 2003]
KM in Brassica oleracea: 0.07 mM for NADH [Moorhead 2003]
Molecular weight in Brassica oleracea: 55000 Da (gel filtration) [Moorhead 2003]

Protein in Proteus vulgaris: studied in [Swartz 1958]
Natural substrates and products in Proteus vulgaris: NADH + H2O -> NMNH + AMP [Swartz 1958]; NADP+ + H2O -> nicotinamide nucleotide + adenosine 2',5'-bisphosphate [Swartz 1958]
Metals and ions in Proteus vulgaris: Co2+ (required for activity) [Swartz 1958]
Source tissue in Proteus vulgaris: cell culture [Swartz 1958]
Thermal stability in Proteus vulgaris: 50 °C (heat treatment required for maximal activation, no activity from crude extracts without heat treatment) [Swartz 1958]
Purification in Proteus vulgaris: partial [Swartz 1958]
Names used in Proteus vulgaris: diphosphopyridine nucleotide pyrophosphatase [Swartz 1958]

Names used in unnamed organism: MazG protein Tm-MazG [Zhang 2003a]; inosine triphosphate pyrophosphohydrolase ITPA [Porta 2006, Uchiyama 2009]; RS21-C6 [Wu 2007]; RdgB [Savchenko 2007]; ITPA [Stocco 2009, Okada 2009, Kreiling 2011, Menezes 2012]; dITP pyrophosphatase dITPase [Kim 2008]; TM0159 [Awwad 2013]; MazG-related protein [Padmanabhan 2015]

Protein in Amycolatopsis mediterranei: ME/R17 [Pellon 1979]
Natural substrates and products in Amycolatopsis mediterranei: UDP-MurNAc + H2O -> UMP + ? [Pellon 1979]; UDP-MurNAc-peptide + H2O -> UMP + ? [Pellon 1979]; UDP-N-acetyl-alpha-D-glucosamine + H2O -> UMP + N-acetyl-alpha-D-glucosaminyl-1-phosphate [Pellon 1979]
Localisation in Amycolatopsis mediterranei: cytosol [Pellon 1979]; extracellular (poor culture medium has a positive effect upon production of secreted enzyme) [Pellon 1979]
Purification in Amycolatopsis mediterranei: cellulose chromatography [Pellon 1979]

Protein in Crotalus adamanteus: studied in [Takeya 1998]
Source tissue in Crotalus adamanteus: venom [Takeya 1998]
Post-translational modification in Crotalus adamanteus: glycoprotein [Takeya 1998]
Names used in Crotalus adamanteus: nucleotide pyrophosphatase/phosphodiesterase-I [Takeya 1998]

Protein in Amycolatopsis mediterranei ME/R17: ME/R17 [Pellon 1979]
Natural substrates and products in Amycolatopsis mediterranei ME/R17: UDP-MurNAc + H2O -> UMP + ? [Pellon 1979]; UDP-MurNAc-peptide + H2O -> UMP + ? [Pellon 1979]; UDP-N-acetyl-alpha-D-glucosamine + H2O -> UMP + N-acetyl-alpha-D-glucosaminyl-1-phosphate [Pellon 1979]

Protein in Crotalus durissus: studied in [Cameselle 2001]
Substrates and products in Crotalus durissus: nucleotide ester-forming alcoholytic activity [Cameselle 2001]
Source tissue in Crotalus durissus: venom [Cameselle 2001]
Names used in Crotalus durissus: NPP [Cameselle 2001]

Protein in Thermotoga maritima DSM 3109: mazG (Q9X015) [Zhang 2003b]
Substrates and products in Thermotoga maritima DSM 3109: dCTP + H2O -> dCMP + diphosphate [Zhang 2003b]; the product of the TM0913 gene, has both nucleoside triphosphate pyrophosphohydrolase and pyrophosphatase activities [Zhang 2003b]; UTP + H2O -> UMP + diphosphate [Zhang 2003b]

Protein in Sus scrofa: studied in [Masuda 1997]
Source tissue in Sus scrofa: chondrocyte [Masuda 1997]
Cloning in Sus scrofa: in vitro transcription/translation, rabbit reticulocyte lysate system [Masuda 1997]

Protein in Xanthomonas citri 306: studied in [Hou 2012]
Natural substrates and products in Xanthomonas citri 306: hydrolysis of MpNPP- in solution, diester hydrolysis reactions with the SCC-DFTBPR based implicit solvent model, overview [Hou 2012]

Protein in Rattus norvegicus Wistar: male [Pochmann 2012]
Substrates and products in Rattus norvegicus Wistar: 4-nitrophenyl-5'-TMP + H2O -> 4-nitrophenol + 5'-TMP [Pochmann 2012]

References:
[Takeya 1998] Takeya, A.; Hosomi, O.; Kogure, T. Vicia villosa B4 lectin inhibits nucleotide pyrophosphatase activity toward UDP-GalNAc specifically (1998), Biochim. Biophys. Acta, 1425, 215-223.
[Masuda 1997] Masuda, I.; Halligan, B.D.; Barbieri, J.T.; Haas, A.L.; Ryan, L.M.; McCarty, D.J. Molecular cloning and expression of a porcine chondrocyte nucleotide pyrophosphohydrolase (1997), Gene, 197, 277-287.
[Pellon 1979] Pellon, G.; Michel, G. Identification d'une nucleotide pyrophosphatase exocellulaire dans le milieu de culture de Streptomyces mediterranei ME/R 17 [Identification of an extracellular nucleotide pyrophosphatase in the culture media of Streptomyces mediterranei ME/R 17] (1979), Can. J. Microbiol., 25, 53-60.
[Twu 1977] Twu, J.S.; Haroz, R.K.; Bretthauer, R.K. Nucleotide pyrophosphatase from yeast. The presence of bound zinc (1977), Arch. Biochem. Biophys., 184, 249-256.
[Swartz 1958] Swartz, M.N.; Kaplan, N.O.; Lamborg, M.F. A "heat-activated" diphosphopyridine nucleotide pyrophosphatase from Proteus vulgaris (1958), J. Biol. Chem., 232, 1051-1063.
[Zhang 2003a] Zhang, J.; Zhang, Y.; Inouye, M. Thermotoga maritima MazG protein has both nucleoside triphosphate pyrophosphohydrolase and pyrophosphatase activities (2003), J. Biol. Chem., 278, 21408-21414.
[Moorhead 2003] Moorhead, G.B.; Meek, S.E.; Douglas, P.; Bridges, D.; Smith, C.S.; Morrice, N.; MacKintosh, C. Purification of a plant nucleotide pyrophosphatase as a protein that interferes with nitrate reductase and glutamine synthetase assays (2003), Eur. J. Biochem., 270, 1356-1362.
[Cameselle 2001] Cameselle, J.C.; Agudo, A.; Canales, J.; Costas, M.J.; Fernandez, A.; Flores, A.; Garcia-Diaz, M.; Gonzalez-Santiago, S.; Lopez-Gomez, J.; Ribeiro, J.M.; Vergeles, J.M. Nucleotide ester-forming alcoholytic activities of nucleotide pyrophosphatases: implications for practical biotransformation, enzyme mechanisms and biological function (2001), J. Mol. Catal. B, 11, 469-485.
[Porta 2006] Porta, J.; Kolar, C.; Kozmin, S.G.; Pavlov, Y.I.; Borgstahl, G.E. Structure of the orthorhombic form of human inosine triphosphate pyrophosphatase (2006), Acta Crystallogr. Sect. F, 62, 1076-1081.
[Wu 2007] Wu, B.; Liu, Y.; Zhao, Q.; Liao, S.; Zhang, J.; Bartlam, M.; Chen, W.; Rao, Z. Crystal structure of RS21-C6, involved in nucleoside triphosphate pyrophosphohydrolysis (2007), J. Mol. Biol., 367, 1405-1412.
[Savchenko 2007] Savchenko, A.; Proudfoot, M.; Skarina, T.; Singer, A.; Litvinova, O.; Sanishvili, R.; Brown, G.; Chirgadze, N.; Yakunin, A.F. Molecular basis of the antimutagenic activity of the house-cleaning inosine triphosphate pyrophosphatase RdgB from Escherichia coli (2007), J. Mol. Biol., 374, 1091-1103.
[Stocco 2009] Stocco, G.; Cheok, M.H.; Crews, K.R.; Dervieux, T.; French, D.; Pei, D.; Yang, W.; Cheng, C.; Pui, C.H.; Relling, M.V.; Evans, W.E. Genetic polymorphism of inosine triphosphate pyrophosphatase is a determinant of mercaptopurine metabolism and toxicity during treatment for acute lymphoblastic leukemia (2009), Clin. Pharmacol. Ther., 85, 164-172.
[Okada 2009] Okada, Y.; Nakamura, K.; Hiromura, K.; Nojima, Y.; Horiuchi, R.; Yamamoto, K. Pro32Thr polymorphism of inosine triphosphate pyrophosphatase gene predicts efficacy of low-dose azathioprine for patients with systemic lupus erythematosus (2009), Clin. Pharmacol. Ther., 85, 527-530.
[Uchiyama 2009] Uchiyama, K.; Nakamura, M.; Kubota, T.; Yamane, T.; Fujise, K.; Tajiri, H. Thiopurine S-methyltransferase and inosine triphosphate pyrophosphohydrolase genes in Japanese patients with inflammatory bowel disease in whom adverse drug reactions were induced by azathioprine/6-mercaptopurine treatment (2009), J. Gastroenterol., 44, 197-203.
[Lopez-Canut 2010] Lopez-Canut, V.; Roca, M.; Bertran, J.; Moliner, V.; Tunon, I. Theoretical study of phosphodiester hydrolysis in nucleotide pyrophosphatase/phosphodiesterase. Environmental effects on the reaction mechanism (2010), J. Am. Chem. Soc., 132, 6955-6963.
[Kreiling 2011] Kreiling, J.L.; Brader, K.; Kolar, C.; Borgstahl, G.E. A real-time and hands-on research course in protein purification and characterization: Purification and crystal growth of human inosine triphosphate pyrophosphatase (2011), Biochem. Mol. Biol. Educ., 39, 28-37.
[Hou 2012] Hou, G.; Cui, Q. QM/MM analysis suggests that alkaline phosphatase (AP) and nucleotide pyrophosphatase/phosphodiesterase slightly tighten the transition state for phosphate diester hydrolysis relative to solution: implication for catalytic promiscuity in the AP superfamil (2012), J. Am. Chem. Soc., 134, 229-246.
[Pochmann 2012] Pochmann, D.; Innocente, A.M.; Buffon, A.; Freitas Sarkis, J.J.; de Oliveira Porciuncula, L. Biochemical characterization of an ectonucleotide pyrophosphatase/phosphodiesterase (E-NPP, E.C. 3.1.4.1) from rat cardiac soluble and microsomal fractions (2012), J. Enzyme Inhib. Med. Chem., 27, 29-36.
[Menezes 2012] Menezes, M.R.; Waisertreiger, I.S.; Lopez-Bertoni, H.; Luo, X.; Pavlov, Y.I. Pivotal role of inosine triphosphate pyrophosphatase in maintaining genome stability and the prevention of apoptosis in human cells (2012), PLoS ONE, 7, e32313.
[Kim 2008] Kim, Y.J.; Ryu, Y.G.; Lee, H.S.; Cho, Y.; Kwon, S.T.; Lee, J.H.; Kang, S.G. Characterization of a dITPase from the hyperthermophilic archaeon Thermococcus onnurineus NA1 and its application in PCR amplification (2008), Appl. Microbiol. Biotechnol., 79, 571-578.
[Awwad 2013] Awwad, K.; Desai, A.; Smith, C.; Sommerhalter, M. Structural and functional characterization of a noncanonical nucleoside triphosphate pyrophosphatase from Thermotoga maritima (2013), Acta Crystallogr. Sect. D, 69, 184-193.
[Padmanabhan 2015] Padmanabhan, B.; Deshmukh, P.; Yokoyama, S.; Bessho, Y. Crystal structure of the MazG-related nucleoside triphosphate pyrophosphohydrolase from Thermotoga maritima MSB8 (2015), J. Struct. Funct. Genomics, 16, 81-89.
[Zhang 2003b] Zhang, J.; Zhang, Y.; Inouye, M. Thermotoga maritima MazG protein has both nucleoside triphosphate pyrophosphohydrolase and pyrophosphatase activities (2003), J. Biol. Chem., 278, 21408-21414 .
[Hluska 2017] Hluska, T.; Sebela, M.; Lenobel, R.; Frebort, I.; Galuszka, P. Purification of maize nucleotide pyrophosphatase/phosphodiesterase casts doubt on the existence of zeatin cis-trans isomerase in plants (2017), Front. Plant Sci., 8, 1473 .